Organism: Homo sapiens
Source: OmniPath curated lncRNA targets

Targets, direction not stated (1):
- MAP3K20 (mitogen-activated protein kinase kinase kinase 20): ncRDeathDB; PMID 25013376

lncRNA: URH
